Causal activity model. Organism: Danio rerio.

1. activity of aff3 [PMID 38811945]
   is causally upstream of or within neuron development [PMID 38811945]

Gene products: aff3

Model: Neuron development enabled by aff3 Drer